A mathematical model


Rules and equations
- d(v)/dt = (i - (gleak * (v - vl) + gk * (v - vk) + gna * (v - vna)) + eps * (u1 - v) / dx) / c + p0 * pulse(t - taup, sigma)
- d(m)/dt = alpham * (1 - m) - betam * m
- d(h)/dt = alphah * (1 - h) - betah * h
- d(n)/dt = alphan * (1 - n) - betan * n
- d(u1)/dt = ((lambda / dx)^2 * (u2 - 2 * u1 + v) - ild(u1, vl) - inap(u1, pn1, gld, gnad, vna)) / tau + p1 * pulse(t - taup, sigma)
- d(taup)/dt = 0
- d(x1)/dt = (-x1 + 0.5 * (1 + tanh((v - thresh) / 3))) / taur
- d(y1)/dt = (-y1 + x1) / taud
- longcur = eps * (u1 - v) / dx
- gna = gbarna * m^3 * h
- alpham = {0.32 * (v + 54) / (1 - exp((-(v + 54)) / 4)) if v + 54; otherwise 0.32}
- betam = {0.28 * (v + 27) / (exp((v + 27) / 5) - 1) if v + 27; otherwise 0.28}
- alphah = 0.128 * exp((-(v + 50)) / 18)
- betah = 4 / (1 + exp((-(v + 27)) / 5))
- gk = gbark * n^4
- alphan = {0.032 * (v + 52) / (1 - exp((-(v + 52)) / 5)) if v + 52; otherwise 0.032}
- betan = 0.5 * exp((-(v + 57)) / 40)
- sod = gbarna * m^3 * h * (v - vna)
- pot = gbark * n^4 * (v - vk)
- u51 = (c1 + b1 * u50 / dx) / (a1 + b1 / dx)
- prc = t0 - t
- t = time

Functions
- max(x, y) = {x if x > y; otherwise y}
- min(x, y) = {x if x < y; otherwise y}
- heav(x) = {0 if x < 0; 0.5 if x = 0; 1 if x > 0; otherwise 0}
- mod(x, y) = {x - y * ceiling(x / y) if x < 0 xor y < 0; otherwise x - y * floor(x / y)}
- pinfd(v, vp, vsp) = 1 / (1 + exp((-(v - vp)) / vsp))
- inap(v, y, gld, gnad, vna) = gnad * y * (v - vna) / gld
- ild(v, vl) = v - vl
- pulse(t, sigma) = heav(t) * heav(sigma - t)

Parameters
gbarna = 80; gbark = 80; gleak = 0.2; c = 1; i = 0.61; v = -70; h = 0; m = 1e-06; n = 1e-06; vna = 50; vk = -100; vl = -67
gld = 0.1; vp = -50; vsp = 9; gnad = 0.02; taupna = 10;  = 0; lambda = 1; tau = 10; dx = 0.1; c1 = 0; a1 = 0; b1 = 1
c0 = 0; a0 = 0; b0 = 1; eps = 0.025; sigma = 0.2; t0 = 241.3;  = -60;  = 0.1; taur = 1; taud = 3; thresh = -30; gsyn = 0.1
esyn = 0; x1 = 0; y1 = 0;  = 0; u1 = 0;  = 0; taup = 0

Initial assignments
- h = 1 - 1e-06

This is TypeISomaCable2NaPFig3.ode (SBML model, repository matthiaskoenig/sbmlutils).



XPP model
This model was converted from XPP ode format to SBML using sbmlutils-0.1.5a6.
########################################################################### # This model has a delayed rectifier, a leak and # a sodium current based on the famous Traub and Miles model but with changes put in # by Bard Ermerntrout in linearization of F-I curves by adaptation, Neural computation, # 10:1721-9, 1998 # # Input Currents are in nA, maximal conductances in mS/cm2, membrane potential # in mV time in ms,and capacitance in uF/cm2 ############################################################################
#adjust defaults for xpp internal variables @ MAXSTOR=40000 @ YP=v @ TOTAL=1000 @ DT=0.05 @ BOUND=100000 @ XHI=1000 @ YLO=-100 @ YHI=50 #@ METH=gear @ BACKGROUND=white
# parameters
par gbarNa=80
par gbarK=80
par gleak=0.2 par C=1., i=0.61
v' = (i-(gleak*(v-Vl)+gK*(v-vk)+gNa*(v-vna))+eps*(u1-v)/dx)/C+p0*pulse(t-taup)
aux longcur=eps*(u1-v)/dx #**************************************************** gNa=gbarNa*(m**3)*h
alpham=if (v+54) then (0.32*(V+54)/(1-exp(-(V+54)/4))) else (0.32) betam=if (V+27) then (0.28*(V+27)/(exp((V+27)/5)-1)) else (0.28)
alphah=0.128*exp(-(V+50)/18) betah=4/(1+exp(-(V+27)/5))
dm/dt=alpham*(1-m)-betam*m dh/dt=alphah*(1-h)-betah*h
#**********************************************************
gK=gbarK*(n**4)
alphan=if (V+52) then (0.032*(V+52)/(1-exp(-(V+52)/5))) else (0.032) betan=0.5*exp(-(V+57)/40)
dn/dt=alphan*(1-n)-betan*n
# auxiliary variables # sod is sodium current aux sod=gbarNa*(m**3)*h*(v-vna) # pot is potassium current aux pot=gbarK*(n**4)*(v-vk)
#initial conditions init v=-70 init h=1-.000001,m=.000001,n=.000001
par Vna=50,Vk=-100,Vl=-67 par gld=0.1 p Vp=-50, Vsp=9, gnad=0.02, taupna=10
pinfd(V)=1/(1+exp(-(V-Vp)/Vsp)) Inap(V,y)=gnad*y*(V-Vna)/gld
pn[1..50]'=(pinfd(u[j])-pn[j])/taupna
Ild(V)=V-Vl
# cable equation
p p[0..50]=0
u1'=((lambda/dx)^2*(u2-2*u1+v)-Ild(u1)-Inap(u1,pn1))/tau +p1*pulse(t-taup) u[2..50]'= ((lambda/dx)^2*(u[j+1]-2*u[j]+u[j-1])-Ild(u[j])-Inap(u[j],pn[j]))/tau +p[j]*pulse(t-taup) u51=(c1+b1*u50/dx)/(a1+b1/dx)
par lambda=1,tau=10,dx=.1,c1=0,a1=0,b1=1,c0=0,a0=0,b0=1,eps=.025
pulse(t)=heav(t)*heav(sigma-t) par sigma=.2 par t0=241.3 aux prc=t0-t taup'=0
i u[1..50]=-60 i pn[1..50]=.1
par taur=1,taud=3,thresh=-30,gsyn=.1,Esyn=0 x1'=(-x1+.5*(1+tanh((v-thresh)/3.0)))/taur y1'=(-y1+x1)/taud init x1=0,y1=0
d
This file has been produced by sbmlutils.
Copyright © 2017 Matthias Koenig
Redistribution and use of any part of this model, with or without modification, are permitted provided that the following conditions are met:
Redistributions of this SBML file must retain the above copyright notice, this list of conditions and the following disclaimer.
Redistributions in a different form must reproduce the above copyright notice, this list of conditions and the following disclaimer in the documentation and/or other materials provided with the distribution.